A KEGG ortholog group

[Reactions catalysed]
ATP + Very-long-chain acyl-CoA + HCO3- <=> ADP + Orthophosphate + Very-long-chain alpha-carboxyacyl-CoA (R13256)

[Pathways]
Mycolic acid biosynthesis (map00074)
Metabolic pathways (map01100)
Biosynthesis of secondary metabolites (map01110)

[Modules]
Mycolic acid biosynthesis, meromycolic acid + alpha-carboxyacyl-CoA + trehalose => TMM => TDM/mAGP/GMM (M00887)

The ortholog described above: long-chain acyl-CoA carboxylase carboxyl transferase subunit
KEGG ortholog K27093
Symbol: accD4
EC: 6.4.1.-, 2.1.3.-

[Genes in model organisms]
Mycobacterium tuberculosis H37Rv: accD4
